One subsystem of Genome-scale metabolic model of Staphylococcus epidermidis ATCC 12228 (BioModels MODEL2012220002), a genome-scale metabolic model of Staphylococcus epidermidis ATCC 12228: 22 reactions and 14 genes.

reaction | equation | compartment | EC | gene rule | PMID
Acyl-(acyl carrier protein):phosphate acyltransferase (C12:0) | Dodecanoyl-ACP (n-C12:0ACP) + H+ + Phosphate => Acyl carrier protein + Dodecanoly-phosphate (n-C12:0) | cytosol | - | NP_764459.1 or NP_764462.1 | -
Acyl-(acyl carrier protein):phosphate acyltransferase (C14:0) | Myristoyl-ACP (n-C14:0ACP) + Phosphate => 579 H+ + Acyl carrier protein + Tetradecanoyl-phosphate (n-C14:0) | cytosol | - | NP_764459.1 or NP_764462.1 | -
Acyl-(acyl carrier protein):phosphate acyltransferase (C14:1) | 2 H+ + Phosphate + Cis-tetradec-7-enoyl-[acyl-carrier protein] (n-C14:1) => Acyl carrier protein + Tetradecanoyl-phosphate (n-C14:1) | cytosol | - | NP_764459.1 or NP_764462.1 | -
Acyl-(acyl carrier protein):phosphate acyltransferase (C16:0) | 2 H+ + Palmitoyl-ACP (n-C16:0ACP) + Phosphate => Acyl carrier protein + Hexadecanoyl-phosphate (n-C16:0) | cytosol | - | NP_764459.1 or NP_764462.1 | -
Acyl-(acyl carrier protein):phosphate acyltransferase (C16:1) | 2 H+ + Cis-hexadec-9-enoyl-[acyl-carrier protein] (n-C16:1) + Phosphate => Acyl carrier protein + Hexadecanoyl-phosphate (n-C16:1) | cytosol | - | NP_764459.1 or NP_764462.1 | -
Acyl-(acyl carrier protein):phosphate acyltransferase (C18:0) | 2 H+ + Octadecanoyl-ACP (n-C18:0ACP) + Phosphate => Acyl carrier protein + Octadecanoyl-phosphate (n-C18:0) | cytosol | - | NP_764459.1 or NP_764462.1 | -
Acyl-(acyl carrier protein):phosphate acyltransferase (C18:1) | 2 H+ + Cis-octadec-11-enoyl-[acyl-carrier protein] (n-C18:1) + Phosphate => Acyl carrier protein + Octadecanoyl-phosphate (n-C18:1) | cytosol | - | NP_764459.1 or NP_764462.1 | -
Aldehyde dehydrogenase (acetaldehyde, NAD) | Acetaldehyde + H2O + NAD+ => Acetate + 2 H+ + NADH | cytosol | 1.2.1.3, 1.2.1.5 | NP_765158.1 and NP_765626.1 | -
Glycerol dehydrogenase | Glycerol + NAD+ => Dihydroxyacetone + H+ + NADH | cytosol | 1.1.1.6 | NP_763790.1 | -
Dihydroxyacetone kinase | ATP + Dihydroxyacetone => ADP + Dihydroxyacetone phosphate + H+ | cytosol | 2.7.1.29 | NP_763791.1 | -
Dihydroxyacetone phosphotransferase | Dihydroxyacetone + Phosphoenolpyruvate => Dihydroxyacetone phosphate + Pyruvate | cytosol | 2.7.1.121 | NP_763792.1 or (NP_763792.1 and NP_763793.1) | -
Glycerate kinase | ATP + (R)-Glycerate => 3-Phospho-D-glycerate + ADP + H+ | cytosol | 2.7.1.31 | NP_764079.1 or NP_765554.1 | -
Glycerol kinase | ATP + Glycerol => ADP + Glycerol 3-phosphate + H+ | cytosol | 2.7.1.30 | NP_764533.1 | -
Glycerol-3-phosphate acyltransferase (C12:0) | Dodecanoyl-ACP (n-C12:0ACP) + Glycerol 3-phosphate => 1-dodecanoyl-sn-glycerol 3-phosphate + Acyl carrier protein | cytosol | 2.3.1.15 | NP_764459.1 or NP_764462.1 | -
Glycerol-3-phosphate acyltransferase (C16:0) | Glycerol 3-phosphate + Palmitoyl-ACP (n-C16:0ACP) + H+ => 1-hexadecanoyl-sn-glycerol 3-phosphate + Acyl carrier protein | cytosol | 2.3.1.15 | NP_764459.1 or NP_764462.1 or NP_764590.1 | -
Glycerol-3-phosphate acyltransferase (C16:1) | Glycerol 3-phosphate + Cis-hexadec-9-enoyl-[acyl-carrier protein] (n-C16:1) + 2 H+ => 1-hexadec-9-enoyl-sn-glycerol 3-phosphate + Acyl carrier protein | cytosol | 2.3.1.15 | NP_764459.1 or NP_764462.1 or NP_764590.1 | -
Glycerol-3-phosphate acyltransferase (C18:0) | Glycerol 3-phosphate + Octadecanoyl-ACP (n-C18:0ACP) + H+ => 1-octadecanoyl-sn-glycerol 3-phosphate + Acyl carrier protein | cytosol | 2.3.1.15 | NP_764459.1 or NP_764462.1 or NP_764590.1 | -
Glycerol-3-phosphate acyltransferase (C18:1) | Glycerol 3-phosphate + Cis-octadec-11-enoyl-[acyl-carrier protein] (n-C18:1) + 2 H+ => 1-octadec-11-enoyl-sn-glycerol 3-phosphate + Acyl carrier protein | cytosol | 2.3.1.15 | NP_764459.1 or NP_764462.1 or NP_764590.1 | -
Succinate-semialdehyde dehydrogenase (NADP) | H2O + NADP+ + Succinic semialdehyde => 2 H+ + NADPH + Succinate | cytosol | 1.2.1.16, 1.2.1.79 | NP_765275.1 | -
Glycerate kinase | ATP + (R)-Glycerate => D-Glycerate 2-phosphate + ADP + H+ | cytosol | 2.7.1.165, 2.7.1.31 | NP_764079.1 | -
Alcohol dehydrogenase (L-lactaldehyde) | L-Lactaldehyde + NAD+ => H+ + Methylglyoxal + NADH | cytosol | 1.1.1.6, 1.1.1.78, 1.1.1.21 | NP_763790.1 | -
Diacylglycerol kinase (n-C16:0) | 1,2-Diacyl-sn-glycerol (dihexadecanoyl, n-C16:0) + ATP => ADP + H+ + 1,2-dihexadecanoyl-sn-glycerol 3-phosphate | cytosol | 2.7.1.107 | NP_765138.1 | -

Subsystem: sep00561